Candidate Homo sapiens genes, from OCR of the figure and alias matching: TTR, STRA6, CYP26A1

Caption: This figure illustrates the RA signaling pathway which plays a role in tissue homeostasis. Retinol, travels through the bloodstream bound to retinol-binding protein (RBP) and transthyretin (TTR). An integral plasma membrane protein, stimulated by retinoic acid 6 (STRA6), allows cellular uptake of retinol across the cell membrane into the target cell cytoplasm. Inside the cell, retinol binds to cellular retinol-binding protein (CRBP), which delivers it to the enzymes that convert it to ATRA in two steps. First, retinol is reversibly oxidized into retinal by cytosolic alcohol dehydrogenase or retinol dehydrogenase (ADH/RDH) or short-chain dehydrogenase/reductases (SDRs, not shown). Next, retinal is irreversibly converted to retinoic acid or all-trans retinoic acid by the aldehyde dehydrogenase (ALDH) enzyme family members. ATRA either gets degraded by ATRA-degrading cytochrome P450 reductases, such as CYP26A1, which converts ATRA to inactive metabolites, or it binds to cellular retinoic acid-binding proteins (CRABPs) and gets transported into the nucleus. Once inside the nucleus, ATRA functions as a ligand and binds to a heterodimer of retinoic acid receptor (RAR) and retinoid X receptor (RXR). The RAR/RXR heterodimer binds to retinoic acid response elements (RAREs) in the regulatory region of target genes, which triggers a conformational change by inducing the release of co-repressors and the recruitment of co-activator complexes.
Paper: Retinoids as Chemo-Preventive and Molecular-Targeted Anti-Cancer Therapies. Victoria O. Hunsu, et al. Int J Mol Sci. 2021 Jul;22(14):7731. PMC8304138, F2
Pathway figure: Retinoids as Chemo-Preventive and Molecular-Targeted Anti-Cancer Therapies
